Operon: yxeI to yxeJ operon
Species: Bacillus subtilis 168
Database: SubtiWiki

Genes in order:
1. yxeI (BSU_39540): penicillin acylase
2. yxeJ (BSU_39530): unknown
